Candidate Homo sapiens genes, from OCR of the figure and alias matching: IL7, LINC02605, IL7R, CD96, SOCS1, IL2RG, JAK1, JAK2, JAK3, TYK2, PIK3CA, PIK3CB, PIK3CD, PIK3CG, PIK3R3, PIK3R4, PIK3R5, PIK3R6, PIK3R1, PIK3R2, AKT1, AKT2, AKT3, FAS, CD8A, CD8B

Caption: Possible mechanisms through which sCD127 influences IL-7-induced effects on CD8+ T cells. Most evidence suggest sCD127 has an agonistic effect on IL-7-induced activity on CD8+ T cells. sCD127 was shown to influence IL-7-induced effect through: (1) competition with mCD127 for binding to IL-7 molecules; (2) while engaged to IL-7, inducing lower consumption of the cytokine, thus, increasing its bioactivity, (3) inhibition of the activity of negative regulators of IL-7/CD127 pathway (eg, SOCS, CD95), and (4) amplification of IL-7-induced CD8+ T cell proliferation and viability.
Paper: Soluble IL-7Rα/sCD127 in Health, Disease, and Its Potential Role as a Therapeutic Agent. Priscila O Barros, et al. Immunotargets Ther. 2021;10:47-62. PMC7954429, F1
Pathway figure: Possible mechanisms through which sCD127 influences IL-7-induced effects on CD8+ T cells
